O-hexanoyl-(R)-carnitine(in) = O-hexanoyl-(R)-carnitine(out)
Rhea reaction RHEA:74343

Left side:
- O-hexanoyl-(R)-carnitine [O-hexanoyl-L-carnitine] (inside): CHEBI:84834; formula C13H25NO4, charge 0; SMILES CCCCCC(=O)O[C@H](CC(=O)[O-])C[N+](C)(C)C
Right side:
- O-hexanoyl-(R)-carnitine [O-hexanoyl-L-carnitine] (outside): CHEBI:84834; formula C13H25NO4, charge 0; SMILES CCCCCC(=O)O[C@H](CC(=O)[O-])C[N+](C)(C)C
Reaction SMILES (left to right): CCCCCC(=O)O[C@H](CC(=O)[O-])C[N+](C)(C)C>>CCCCCC(=O)O[C@H](CC(=O)[O-])C[N+](C)(C)C
Status: approved, transport across a membrane, chemically balanced.
Specific form of: an O-acyl-(R)-carnitine(in) = an O-acyl-(R)-carnitine(out) (RHEA:74347)

Enzymes curated in Swiss-Prot (5 proteins, 5 organisms):
- Mus musculus (Mouse): Slc22a1, Solute carrier family 22 member 1 (O08966; experimental; PMID:34040533)
- Bos taurus (Bovine): SLC22A1, Solute carrier family 22 member 1 (A7MBE0; by similarity)
- Oryctolagus cuniculus (Rabbit): SLC22A1, Solute carrier family 22 member 1 (O77504; by similarity)
- Rattus norvegicus (Rat): Slc22a1, Solute carrier family 22 member 1 (Q63089; by similarity)
- Sus scrofa (Pig): SLC22A1, Solute carrier family 22 member 1 (Q863T6; by similarity)

Literature: PMID:34040533
